Pectins (part 2 of 10)
Mus musculus, Comparative Toxicogenomics Database, MeSH D010368

- [perfluorooctane sulfonic acid co-treated with Pectins] results in increased expression of C1D mRNA (PMID 36331819)
- [perfluorooctane sulfonic acid co-treated with Pectins] results in increased expression of C1QBP mRNA (PMID 36331819)
- [perfluorooctane sulfonic acid co-treated with Pectins] results in decreased expression of C1S1 mRNA (PMID 36331819)
- [perfluorooctane sulfonic acid co-treated with Pectins] results in decreased expression of C3 mRNA (PMID 36331819)
- [perfluorooctane sulfonic acid co-treated with Pectins] results in decreased expression of C4B mRNA (PMID 36331819)
- [perfluorooctane sulfonic acid co-treated with Pectins] results in decreased expression of C4BP mRNA (PMID 36331819)
- [perfluorooctane sulfonic acid co-treated with Pectins] results in decreased expression of C6 mRNA (PMID 36331819)
- [perfluorooctane sulfonic acid co-treated with Pectins] results in decreased expression of C7 mRNA (PMID 36331819)
- [perfluorooctane sulfonic acid co-treated with Pectins] results in decreased expression of C8A mRNA (PMID 36331819)
- [perfluorooctane sulfonic acid co-treated with Pectins] results in decreased expression of C8B mRNA (PMID 36331819)
- [perfluorooctane sulfonic acid co-treated with Pectins] results in decreased expression of C9 mRNA (PMID 36331819)
- [perfluorooctane sulfonic acid co-treated with Pectins] results in decreased expression of CADM4 mRNA (PMID 36331819)
- [perfluorooctane sulfonic acid co-treated with Pectins] results in decreased expression of CADPS2 mRNA (PMID 36331819)
- [perfluorooctane sulfonic acid co-treated with Pectins] results in decreased expression of CALD1 mRNA (PMID 36331819)
- [perfluorooctane sulfonic acid co-treated with Pectins] results in decreased expression of CALR mRNA (PMID 36331819)
- [perfluorooctane sulfonic acid co-treated with Pectins] results in decreased expression of CAMK1D mRNA (PMID 36331819)
- [perfluorooctane sulfonic acid co-treated with Pectins] results in increased expression of CAMK2G mRNA (PMID 36331819)
- [perfluorooctane sulfonic acid co-treated with Pectins] results in decreased expression of CAPN8 mRNA (PMID 36331819)
- [perfluorooctane sulfonic acid co-treated with Pectins] results in increased expression of CAPNS1 mRNA (PMID 36331819)
- [perfluorooctane sulfonic acid co-treated with Pectins] results in decreased expression of CAPRIN1 mRNA (PMID 36331819)
- [perfluorooctane sulfonic acid co-treated with Pectins] results in decreased expression of CAR14 mRNA (PMID 36331819)
- [perfluorooctane sulfonic acid co-treated with Pectins] results in increased expression of CAR2 mRNA (PMID 36331819)
- [perfluorooctane sulfonic acid co-treated with Pectins] results in increased expression of CASC4 mRNA (PMID 36331819)
- [perfluorooctane sulfonic acid co-treated with Pectins] results in increased expression of CASP12 mRNA (PMID 36331819)
- [perfluorooctane sulfonic acid co-treated with Pectins] results in increased expression of CASP6 mRNA (PMID 36331819)
- [perfluorooctane sulfonic acid co-treated with Pectins] results in increased expression of CASP9 mRNA (PMID 36331819)
- [perfluorooctane sulfonic acid co-treated with Pectins] results in increased expression of CASTOR1 mRNA (PMID 36331819)
- [perfluorooctane sulfonic acid co-treated with Pectins] results in increased expression of CAV1 mRNA (PMID 36331819)
- [perfluorooctane sulfonic acid co-treated with Pectins] results in decreased expression of CBARP mRNA (PMID 36331819)
- [perfluorooctane sulfonic acid co-treated with Pectins] results in decreased expression of CBFB mRNA (PMID 36331819)
- [perfluorooctane sulfonic acid co-treated with Pectins] results in increased expression of CBLC mRNA (PMID 36331819)
- [perfluorooctane sulfonic acid co-treated with Pectins] results in decreased expression of CBLL1 mRNA (PMID 36331819)
- [perfluorooctane sulfonic acid co-treated with Pectins] results in increased expression of CBR1 mRNA (PMID 36331819)
- [perfluorooctane sulfonic acid co-treated with Pectins] results in increased expression of CBR3 mRNA (PMID 36331819)
- [perfluorooctane sulfonic acid co-treated with Pectins] results in decreased expression of CBS mRNA (PMID 36331819)
- [perfluorooctane sulfonic acid co-treated with Pectins] results in increased expression of CCDC107 mRNA (PMID 36331819)
- [perfluorooctane sulfonic acid co-treated with Pectins] results in increased expression of CCDC120 mRNA (PMID 36331819)
- [perfluorooctane sulfonic acid co-treated with Pectins] results in increased expression of CCDC122 mRNA (PMID 36331819)
- [perfluorooctane sulfonic acid co-treated with Pectins] results in increased expression of CCDC146 mRNA (PMID 36331819)
- [perfluorooctane sulfonic acid co-treated with Pectins] results in decreased expression of CCDC157 mRNA (PMID 36331819)
- [perfluorooctane sulfonic acid co-treated with Pectins] results in decreased expression of CCDC162 mRNA (PMID 36331819)
- [perfluorooctane sulfonic acid co-treated with Pectins] results in increased expression of CCDC181 mRNA (PMID 36331819)
- [perfluorooctane sulfonic acid co-treated with Pectins] results in decreased expression of CCDC25 mRNA (PMID 36331819)
- [perfluorooctane sulfonic acid co-treated with Pectins] results in increased expression of CCDC28A mRNA (PMID 36331819)
- [perfluorooctane sulfonic acid co-treated with Pectins] results in increased expression of CCDC34 mRNA (PMID 36331819)
- [perfluorooctane sulfonic acid co-treated with Pectins] results in decreased expression of CCDC9 mRNA (PMID 36331819)
- [perfluorooctane sulfonic acid co-treated with Pectins] results in increased expression of CCL9 mRNA (PMID 36331819)
- [perfluorooctane sulfonic acid co-treated with Pectins] results in increased expression of CCNB2 mRNA (PMID 36331819)
- [perfluorooctane sulfonic acid co-treated with Pectins] results in decreased expression of CCNB2-PS mRNA (PMID 36331819)
- [perfluorooctane sulfonic acid co-treated with Pectins] results in decreased expression of CCNF mRNA (PMID 36331819)
- [perfluorooctane sulfonic acid co-treated with Pectins] results in increased expression of CCNG1 mRNA (PMID 36331819)
- [perfluorooctane sulfonic acid co-treated with Pectins] results in decreased expression of CCT6B mRNA (PMID 36331819)
- [perfluorooctane sulfonic acid co-treated with Pectins] results in increased expression of CD1D1 mRNA (PMID 36331819)
- [perfluorooctane sulfonic acid co-treated with Pectins] results in increased expression of CD207 mRNA (PMID 36331819)
- [perfluorooctane sulfonic acid co-treated with Pectins] results in decreased expression of CD209B mRNA (PMID 36331819)
- [perfluorooctane sulfonic acid co-treated with Pectins] results in increased expression of CD276 mRNA (PMID 36331819)
- [perfluorooctane sulfonic acid co-treated with Pectins] results in decreased expression of CD320 mRNA (PMID 36331819)
- [perfluorooctane sulfonic acid co-treated with Pectins] results in increased expression of CD36 mRNA (PMID 36331819)
- [perfluorooctane sulfonic acid co-treated with Pectins] results in decreased expression of CD4 mRNA (PMID 36331819)
- [perfluorooctane sulfonic acid co-treated with Pectins] results in increased expression of CD69 mRNA (PMID 36331819)
- [perfluorooctane sulfonic acid co-treated with Pectins] results in increased expression of CD79A mRNA (PMID 36331819)
- [perfluorooctane sulfonic acid co-treated with Pectins] results in increased expression of CD79B mRNA (PMID 36331819)
- [perfluorooctane sulfonic acid co-treated with Pectins] results in increased expression of CD81 mRNA (PMID 36331819)
- [perfluorooctane sulfonic acid co-treated with Pectins] results in increased expression of CD83 mRNA (PMID 36331819)
- [perfluorooctane sulfonic acid co-treated with Pectins] results in increased expression of CD9 mRNA (PMID 36331819)
- [perfluorooctane sulfonic acid co-treated with Pectins] results in increased expression of CDA mRNA (PMID 36331819)
- [perfluorooctane sulfonic acid co-treated with Pectins] results in decreased expression of CDADC1 mRNA (PMID 36331819)
- [perfluorooctane sulfonic acid co-treated with Pectins] results in increased expression of CDC20 mRNA (PMID 36331819)
- [perfluorooctane sulfonic acid co-treated with Pectins] results in increased expression of CDC34 mRNA (PMID 36331819)
- [perfluorooctane sulfonic acid co-treated with Pectins] results in decreased expression of CDC37L1 mRNA (PMID 36331819)
- [perfluorooctane sulfonic acid co-treated with Pectins] results in increased expression of CDC42SE1 mRNA (PMID 36331819)
- [perfluorooctane sulfonic acid co-treated with Pectins] results in increased expression of CDCA2 mRNA (PMID 36331819)
- [perfluorooctane sulfonic acid co-treated with Pectins] results in increased expression of CDHR5 mRNA (PMID 36331819)
- [perfluorooctane sulfonic acid co-treated with Pectins] results in decreased expression of CDK13 mRNA (PMID 36331819)
- [perfluorooctane sulfonic acid co-treated with Pectins] results in increased expression of CDK18 mRNA (PMID 36331819)
- [perfluorooctane sulfonic acid co-treated with Pectins] results in decreased expression of CDK2 mRNA (PMID 36331819)
- [perfluorooctane sulfonic acid co-treated with Pectins] results in increased expression of CDK4 mRNA (PMID 36331819)
- [perfluorooctane sulfonic acid co-treated with Pectins] results in increased expression of CDKN1C mRNA (PMID 36331819)
- [perfluorooctane sulfonic acid co-treated with Pectins] results in increased expression of CDKN2C mRNA (PMID 36331819)
- [perfluorooctane sulfonic acid co-treated with Pectins] results in increased expression of CDKN2D mRNA (PMID 36331819)
- [perfluorooctane sulfonic acid co-treated with Pectins] results in increased expression of CDKN3 mRNA (PMID 36331819)
- [perfluorooctane sulfonic acid co-treated with Pectins] results in decreased expression of CDO1 mRNA (PMID 36331819)
- [perfluorooctane sulfonic acid co-treated with Pectins] results in increased expression of CDPF1 mRNA (PMID 36331819)
- [perfluorooctane sulfonic acid co-treated with Pectins] results in decreased expression of CDS1 mRNA (PMID 36331819)
- [perfluorooctane sulfonic acid co-treated with Pectins] results in increased expression of CDS2 mRNA (PMID 36331819)
- [perfluorooctane sulfonic acid co-treated with Pectins] results in decreased expression of CEACAM1 mRNA (PMID 36331819)
- [perfluorooctane sulfonic acid co-treated with Pectins] results in decreased expression of CEBPG mRNA (PMID 36331819)
- [perfluorooctane sulfonic acid co-treated with Pectins] results in decreased expression of CELA1 mRNA (PMID 36331819)
- [perfluorooctane sulfonic acid co-treated with Pectins] results in increased expression of CELA3B mRNA (PMID 36331819)
- [perfluorooctane sulfonic acid co-treated with Pectins] results in increased expression of CELF2 mRNA (PMID 36331819)
- [perfluorooctane sulfonic acid co-treated with Pectins] results in decreased expression of CELSR1 mRNA (PMID 36331819)
- [perfluorooctane sulfonic acid co-treated with Pectins] results in decreased expression of CEND1 mRNA (PMID 36331819)
- [perfluorooctane sulfonic acid co-treated with Pectins] results in decreased expression of CENPC1 mRNA (PMID 36331819)
- [perfluorooctane sulfonic acid co-treated with Pectins] results in increased expression of CENPX mRNA (PMID 36331819)
- [perfluorooctane sulfonic acid co-treated with Pectins] results in decreased expression of CEP170B mRNA (PMID 36331819)
- [perfluorooctane sulfonic acid co-treated with Pectins] results in decreased expression of CEP290 mRNA (PMID 36331819)
- [perfluorooctane sulfonic acid co-treated with Pectins] results in increased expression of CEP78 mRNA (PMID 36331819)
- [perfluorooctane sulfonic acid co-treated with Pectins] results in increased expression of CEPT1 mRNA (PMID 36331819)
- [perfluorooctane sulfonic acid co-treated with Pectins] results in increased expression of CERS6 mRNA (PMID 36331819)
- [perfluorooctane sulfonic acid co-treated with Pectins] results in decreased expression of CES1B mRNA (PMID 36331819)
- [perfluorooctane sulfonic acid co-treated with Pectins] results in decreased expression of CES1C mRNA (PMID 36331819)
- [perfluorooctane sulfonic acid co-treated with Pectins] results in increased expression of CES1G mRNA (PMID 36331819)
- [perfluorooctane sulfonic acid co-treated with Pectins] results in increased expression of CES2A mRNA (PMID 36331819)
- [perfluorooctane sulfonic acid co-treated with Pectins] results in increased expression of CES2C mRNA (PMID 36331819)
- [perfluorooctane sulfonic acid co-treated with Pectins] results in decreased expression of CES3A mRNA (PMID 36331819)
- [perfluorooctane sulfonic acid co-treated with Pectins] results in decreased expression of CES3B mRNA (PMID 36331819)
- [perfluorooctane sulfonic acid co-treated with Pectins] results in decreased expression of CES4A mRNA (PMID 36331819)
- [perfluorooctane sulfonic acid co-treated with Pectins] results in increased expression of CETN3 mRNA (PMID 36331819)
- [perfluorooctane sulfonic acid co-treated with Pectins] results in decreased expression of CFI mRNA (PMID 36331819)
- [perfluorooctane sulfonic acid co-treated with Pectins] results in decreased expression of CGGBP1 mRNA (PMID 36331819)
- [perfluorooctane sulfonic acid co-treated with Pectins] results in decreased expression of CGN mRNA (PMID 36331819)
- [perfluorooctane sulfonic acid co-treated with Pectins] results in decreased expression of CGNL1 mRNA (PMID 36331819)
- [perfluorooctane sulfonic acid co-treated with Pectins] results in increased expression of CHADL mRNA (PMID 36331819)
- [perfluorooctane sulfonic acid co-treated with Pectins] results in increased expression of CHCHD3 mRNA (PMID 36331819)
- [perfluorooctane sulfonic acid co-treated with Pectins] results in increased expression of CHCHD5 mRNA (PMID 36331819)
- [perfluorooctane sulfonic acid co-treated with Pectins] results in increased expression of CHCHD6 mRNA (PMID 36331819)
- [perfluorooctane sulfonic acid co-treated with Pectins] results in decreased expression of CHD6 mRNA (PMID 36331819)
- [perfluorooctane sulfonic acid co-treated with Pectins] results in increased expression of CHEK1 mRNA (PMID 36331819)
- [perfluorooctane sulfonic acid co-treated with Pectins] results in increased expression of CHI3L1 mRNA (PMID 36331819)
- [perfluorooctane sulfonic acid co-treated with Pectins] results in increased expression of CHID1 mRNA (PMID 36331819)
- [perfluorooctane sulfonic acid co-treated with Pectins] results in decreased expression of CHKA mRNA (PMID 36331819)
- [perfluorooctane sulfonic acid co-treated with Pectins] results in increased expression of CHMP2B mRNA (PMID 36331819)
- [perfluorooctane sulfonic acid co-treated with Pectins] results in decreased expression of CHP1 mRNA (PMID 36331819)
- [perfluorooctane sulfonic acid co-treated with Pectins] results in decreased expression of CHPF mRNA (PMID 36331819)
- [perfluorooctane sulfonic acid co-treated with Pectins] results in decreased expression of CHPF2 mRNA (PMID 36331819)
- [perfluorooctane sulfonic acid co-treated with Pectins] results in increased expression of CHRNE mRNA (PMID 36331819)
- [perfluorooctane sulfonic acid co-treated with Pectins] results in decreased expression of CHST12 mRNA (PMID 36331819)
- [perfluorooctane sulfonic acid co-treated with Pectins] results in decreased expression of CHTOP mRNA (PMID 36331819)
- [perfluorooctane sulfonic acid co-treated with Pectins] results in increased expression of CIART mRNA (PMID 36331819)
- [perfluorooctane sulfonic acid co-treated with Pectins] results in decreased expression of CIB2 mRNA (PMID 36331819)
- [perfluorooctane sulfonic acid co-treated with Pectins] results in increased expression of CIB3 mRNA (PMID 36331819)
- [perfluorooctane sulfonic acid co-treated with Pectins] results in decreased expression of CIDEB mRNA (PMID 36331819)
- [perfluorooctane sulfonic acid co-treated with Pectins] results in increased expression of CISD3 mRNA (PMID 36331819)
- [perfluorooctane sulfonic acid co-treated with Pectins] results in increased expression of CKAP2 mRNA (PMID 36331819)
- [perfluorooctane sulfonic acid co-treated with Pectins] results in increased expression of CKS2 mRNA (PMID 36331819)
- [perfluorooctane sulfonic acid co-treated with Pectins] results in decreased expression of CLDN1 mRNA (PMID 36331819)
- [perfluorooctane sulfonic acid co-treated with Pectins] results in decreased expression of CLDN14 mRNA (PMID 36331819)
- [perfluorooctane sulfonic acid co-treated with Pectins] results in decreased expression of CLEC4G mRNA (PMID 36331819)
- [perfluorooctane sulfonic acid co-treated with Pectins] results in increased expression of CLEC7A mRNA (PMID 36331819)
- [perfluorooctane sulfonic acid co-treated with Pectins] results in decreased expression of CLIC4 mRNA (PMID 36331819)
- [perfluorooctane sulfonic acid co-treated with Pectins] results in decreased expression of CLK1 mRNA (PMID 36331819)
- [perfluorooctane sulfonic acid co-treated with Pectins] results in decreased expression of CLK3 mRNA (PMID 36331819)
- [perfluorooctane sulfonic acid co-treated with Pectins] results in increased expression of CLN6 mRNA (PMID 36331819)
- [perfluorooctane sulfonic acid co-treated with Pectins] results in increased expression of CLPP mRNA (PMID 36331819)
- [perfluorooctane sulfonic acid co-treated with Pectins] results in decreased expression of CLPX mRNA (PMID 36331819)
- [perfluorooctane sulfonic acid co-treated with Pectins] results in increased expression of CLYBL mRNA (PMID 36331819)
- [perfluorooctane sulfonic acid co-treated with Pectins] results in decreased expression of CMAH mRNA (PMID 36331819)
- [perfluorooctane sulfonic acid co-treated with Pectins] results in increased expression of CMBL mRNA (PMID 36331819)
- [perfluorooctane sulfonic acid co-treated with Pectins] results in decreased expression of CMPK2 mRNA (PMID 36331819)
- [perfluorooctane sulfonic acid co-treated with Pectins] results in decreased expression of CNOT1 mRNA (PMID 36331819)
- [perfluorooctane sulfonic acid co-treated with Pectins] results in decreased expression of CNOT2 mRNA (PMID 36331819)
- [perfluorooctane sulfonic acid co-treated with Pectins] results in decreased expression of CNOT6L mRNA (PMID 36331819)
- [perfluorooctane sulfonic acid co-treated with Pectins] results in decreased expression of CNTRL mRNA (PMID 36331819)
- [perfluorooctane sulfonic acid co-treated with Pectins] results in increased expression of COA6 mRNA (PMID 36331819)
- [perfluorooctane sulfonic acid co-treated with Pectins] results in increased expression of COASY mRNA (PMID 36331819)
- [perfluorooctane sulfonic acid co-treated with Pectins] results in increased expression of COBL mRNA (PMID 36331819)
- [perfluorooctane sulfonic acid co-treated with Pectins] results in decreased expression of COL15A1 mRNA (PMID 36331819)
- [perfluorooctane sulfonic acid co-treated with Pectins] results in increased expression of COL1A1 mRNA (PMID 36331819)
- [perfluorooctane sulfonic acid co-treated with Pectins] results in increased expression of COLGALT2 mRNA (PMID 36331819)
- [perfluorooctane sulfonic acid co-treated with Pectins] results in increased expression of COMMD10 mRNA (PMID 36331819)
- [perfluorooctane sulfonic acid co-treated with Pectins] results in increased expression of COMTD1 mRNA (PMID 36331819)
- [perfluorooctane sulfonic acid co-treated with Pectins] results in decreased expression of COPB1 mRNA (PMID 36331819)
- [perfluorooctane sulfonic acid co-treated with Pectins] results in decreased expression of COPB2 mRNA (PMID 36331819)
- [perfluorooctane sulfonic acid co-treated with Pectins] results in decreased expression of COPG1 mRNA (PMID 36331819)
- [perfluorooctane sulfonic acid co-treated with Pectins] results in increased expression of COPZ2 mRNA (PMID 36331819)
- [perfluorooctane sulfonic acid co-treated with Pectins] results in decreased expression of COQ10A mRNA (PMID 36331819)
- [perfluorooctane sulfonic acid co-treated with Pectins] results in increased expression of COQ4 mRNA (PMID 36331819)
- [perfluorooctane sulfonic acid co-treated with Pectins] results in increased expression of COQ7 mRNA (PMID 36331819)
- [perfluorooctane sulfonic acid co-treated with Pectins] results in increased expression of CORO1B mRNA (PMID 36331819)
- [perfluorooctane sulfonic acid co-treated with Pectins] results in increased expression of COTL1 mRNA (PMID 36331819)
- [perfluorooctane sulfonic acid co-treated with Pectins] results in increased expression of COX19 mRNA (PMID 36331819)
- [perfluorooctane sulfonic acid co-treated with Pectins] results in increased expression of COX7B mRNA (PMID 36331819)
- [perfluorooctane sulfonic acid co-treated with Pectins] results in decreased expression of CPB2 mRNA (PMID 36331819)
- [perfluorooctane sulfonic acid co-treated with Pectins] results in increased expression of CPEB1 mRNA (PMID 36331819)
- [perfluorooctane sulfonic acid co-treated with Pectins] results in decreased expression of CPN2 mRNA (PMID 36331819)
- [perfluorooctane sulfonic acid co-treated with Pectins] results in decreased expression of CPNE2 mRNA (PMID 36331819)
- [perfluorooctane sulfonic acid co-treated with Pectins] results in increased expression of CPNE8 mRNA (PMID 36331819)
- [perfluorooctane sulfonic acid co-treated with Pectins] results in decreased expression of CPSF1 mRNA (PMID 36331819)
- [perfluorooctane sulfonic acid co-treated with Pectins] results in decreased expression of CPSF2 mRNA (PMID 36331819)
- [perfluorooctane sulfonic acid co-treated with Pectins] results in decreased expression of CPSF7 mRNA (PMID 36331819)
- [perfluorooctane sulfonic acid co-treated with Pectins] results in decreased expression of CPT1A mRNA (PMID 36331819)
- [perfluorooctane sulfonic acid co-treated with Pectins] results in decreased expression of CREB1 mRNA (PMID 36331819)
- [perfluorooctane sulfonic acid co-treated with Pectins] results in increased expression of CREBRF mRNA (PMID 36331819)
- [perfluorooctane sulfonic acid co-treated with Pectins] results in increased expression of CREG1 mRNA (PMID 36331819)
- [perfluorooctane sulfonic acid co-treated with Pectins] results in decreased expression of CRELD2 mRNA (PMID 36331819)
- [perfluorooctane sulfonic acid co-treated with Pectins] results in decreased expression of CREM mRNA (PMID 36331819)
- [perfluorooctane sulfonic acid co-treated with Pectins] results in increased expression of CRIM1 mRNA (PMID 36331819)
- [perfluorooctane sulfonic acid co-treated with Pectins] results in decreased expression of CRP mRNA (PMID 36331819)
- [perfluorooctane sulfonic acid co-treated with Pectins] results in decreased expression of CRTC2 mRNA (PMID 36331819)
- [perfluorooctane sulfonic acid co-treated with Pectins] results in decreased expression of CRY1 mRNA (PMID 36331819)
- [perfluorooctane sulfonic acid co-treated with Pectins] results in increased expression of CRYZL2 mRNA (PMID 36331819)
- [perfluorooctane sulfonic acid co-treated with Pectins] results in decreased expression of CSPG5 mRNA (PMID 36331819)
- [perfluorooctane sulfonic acid co-treated with Pectins] results in increased expression of CSRP3 mRNA (PMID 36331819)
- [perfluorooctane sulfonic acid co-treated with Pectins] results in increased expression of CSTB mRNA (PMID 36331819)
- [perfluorooctane sulfonic acid co-treated with Pectins] results in increased expression of CTBS mRNA (PMID 36331819)
- [perfluorooctane sulfonic acid co-treated with Pectins] results in decreased expression of CTIF mRNA (PMID 36331819)
- [perfluorooctane sulfonic acid co-treated with Pectins] results in decreased expression of CTNNB1 mRNA (PMID 36331819)
- [perfluorooctane sulfonic acid co-treated with Pectins] results in decreased expression of CTNNBL1 mRNA (PMID 36331819)
- [perfluorooctane sulfonic acid co-treated with Pectins] results in increased expression of CTPS1 mRNA (PMID 36331819)
- [perfluorooctane sulfonic acid co-treated with Pectins] results in increased expression of CTPS2 mRNA (PMID 36331819)
- [perfluorooctane sulfonic acid co-treated with Pectins] results in decreased expression of CTSC mRNA (PMID 36331819)
- [perfluorooctane sulfonic acid co-treated with Pectins] results in increased expression of CTSD mRNA (PMID 36331819)
- [perfluorooctane sulfonic acid co-treated with Pectins] results in increased expression of CTSE mRNA (PMID 36331819)
- [perfluorooctane sulfonic acid co-treated with Pectins] results in decreased expression of CWC25 mRNA (PMID 36331819)
- [perfluorooctane sulfonic acid co-treated with Pectins] results in decreased expression of CWF19L1 mRNA (PMID 36331819)
- [perfluorooctane sulfonic acid co-treated with Pectins] results in increased expression of CWF19L2 mRNA (PMID 36331819)
- [perfluorooctane sulfonic acid co-treated with Pectins] results in decreased expression of CXCL12 mRNA (PMID 36331819)
- [perfluorooctane sulfonic acid co-treated with Pectins] results in decreased expression of CXXC1 mRNA (PMID 36331819)
- [perfluorooctane sulfonic acid co-treated with Pectins] results in decreased expression of CXXC5 mRNA (PMID 36331819)
- [perfluorooctane sulfonic acid co-treated with Pectins] results in increased expression of CYB5A mRNA (PMID 36331819)
- [perfluorooctane sulfonic acid co-treated with Pectins] results in increased expression of CYB5R3 mRNA (PMID 36331819)
- [perfluorooctane sulfonic acid co-treated with Pectins] results in decreased expression of CYP17A1 mRNA (PMID 36331819)
- [perfluorooctane sulfonic acid co-treated with Pectins] results in increased expression of CYP1A2 mRNA (PMID 36331819)
- [perfluorooctane sulfonic acid co-treated with Pectins] results in decreased expression of CYP26B1 mRNA (PMID 36331819)
- [perfluorooctane sulfonic acid co-treated with Pectins] results in decreased expression of CYP27A1 mRNA (PMID 36331819)
- [perfluorooctane sulfonic acid co-treated with Pectins] results in increased expression of CYP2A12 mRNA (PMID 36331819)
- [perfluorooctane sulfonic acid co-treated with Pectins] results in increased expression of CYP2A21-PS mRNA (PMID 36331819)
- [perfluorooctane sulfonic acid co-treated with Pectins] results in increased expression of CYP2A22 mRNA (PMID 36331819)
- [perfluorooctane sulfonic acid co-treated with Pectins] results in increased expression of CYP2A4 mRNA (PMID 36331819)
- [perfluorooctane sulfonic acid co-treated with Pectins] results in increased expression of CYP2A5 mRNA (PMID 36331819)
- [perfluorooctane sulfonic acid co-treated with Pectins] results in increased expression of CYP2B10 mRNA (PMID 36331819)
- [perfluorooctane sulfonic acid co-treated with Pectins] results in increased expression of CYP2B13 mRNA (PMID 36331819)
- [perfluorooctane sulfonic acid co-treated with Pectins] results in increased expression of CYP2B9 mRNA (PMID 36331819)
- [perfluorooctane sulfonic acid co-treated with Pectins] results in increased expression of CYP2C29 mRNA (PMID 36331819)
- [perfluorooctane sulfonic acid co-treated with Pectins] results in increased expression of CYP2C37 mRNA (PMID 36331819)
- [perfluorooctane sulfonic acid co-treated with Pectins] results in decreased expression of CYP2C40 mRNA (PMID 36331819)
